# Pirolate (USAN/INN)
KEGG drug D05508

Properties:
* Formula: C16H15N3O5
* Exact mass: 329.1012
* Mol weight: 329.31

Efficacy:
* Antiasthmatic

Comment:
* leukotriene biosynthesis inhibitor

Cross-references:
* CAS: 55149-05-8
* PubChem: 47207177
* LigandBox: D05508
* J-GLOBAL: J11.457J
